Pathway figure: DNA repair after oxidative stress: current challenges
Paper: PMC5693256
Possible Homo sapiens genes, matched automatically to the figure's text: OGG1, PARP1, XRCC1
